Pathway: CMP-3-deoxy-D-manno-octulosonate biosynthesis
Organism: Rickettsia africae (strain ESF-5)

Class: Nucleotide-sugar biosynthesis

Sub-pathway: CMP-3-deoxy-D-manno-octulosonate from 3-deoxy-D-manno-octulosonate and CTP
Step 1 of 1: 3-deoxy-manno-octulosonate cytidylyltransferase, gene kdsB (RAF_ORF0485), UniProt C3PN96, EC 2.7.7.38
  3-deoxy-alpha-D-manno-oct-2-ulosonate + CTP = CMP-3-deoxy-beta-D-manno-octulosonate + diphosphate [RHEA:23448]
  Location: Cytoplasm
  Function: Activates KDO (a required 8-carbon sugar) for incorporation into bacterial lipopolysaccharide in Gram-negative bacteria.
  Evidence for the pathway: by sequence model
